Organism: Homo sapiens
Source: PhosphoSitePlus regulatory sites

Modified sites with a known effect (7):
- S231 phosphorylation: WLQQLREsSYEEAHK | domain HhH-GPD | function: enzymatic activity, inhibited | PMID 19674107
- S232 phosphorylation: LQQLRESsYEEAHKA | domain HhH-GPD | function: enzymatic activity, inhibited | PMID 19674107
- S280 phosphorylation: HIAQRDYsWHPTTSQ | domain HhH-GPD | function: enzymatic activity, inhibited | PMID 19674107
- S326 phosphorylation: FSADLRQsRHAQEPP | function: enzymatic activity, inhibited | PMID 19674107
- K338 acetylation: EPPAKRRkGSKGPEG | process: DNA repair, induced; apoptosis, inhibited | PMID 25660075
- K341 ubiquitylation: AKRRKGSkGPEG___ | function: enzymatic activity, inhibited | process: DNA repair, induced | note: reduced cell survival in response to IR | PMID 33282879
- K341 acetylation: AKRRKGSkGPEG___ | process: DNA repair, induced; apoptosis, inhibited | PMID 25660075

Protein: OGG1 (8-oxoguanine DNA glycosylase)
Protein type: DNA repair, damage; Deoxyribonuclease; EC 4.2.99.18; Lyase
UniProt: O15527
